MNXR115434: aminopeptidase S

Reaction: a proteinogenic amino acid (MNXM1075) + N-terminal L-alpha-amino-acid residue (MNXM729029) = an aminopeptidase S substrate (MNXM1089670) + H2O (WATER)
Not balanced or not checked.
Compounds:
- a proteinogenic amino acid (MNXM1075; metacycM:Amino-Acids-20), C2H4NO2*, charge 0, SMILES [*][C@H]([NH3+])C(=O)[O-]
- N-terminal L-alpha-amino-acid residue (MNXM729029; chebi:78597), C2H4NO*2, charge 1, SMILES [*]C(=O)[C@H]([*])[NH3+]
- an aminopeptidase S substrate (MNXM1089670; metacycM:Aminopeptidase-S-Substrates), C4H6N2O2*3, charge 1, SMILES [*]C(=O)[C@H]([*])NC(=O)[C@H]([*])[NH3+]
- H2O (WATER; mnx:WATER), H2O, charge 0, SMILES [H]O[H]
EC numbers: 3.4.11.24 (aminopeptidase S)

The same reaction in each source database:
- MetaCyc 3.4.11.24-RXN: an aminopeptidase S substrate + H2O => a proteinogenic amino acid + a peptide
